Pathway figure: Human epidermal growth factor receptor 2 (HER2)-specific chimeric antigen receptor (CAR) for tumor immunotherapy; recent progress
Paper: Human epidermal growth factor receptor 2 (HER2)-specific chimeric antigen receptor (CAR) for tumor immunotherapy; recent progress. Hendrik Setia Budi, et al. Stem Cell Res Ther. 2022;13:40. PMC8800342, F1
Automatic matches of the figure's words to Homo sapiens gene names (unchecked): MYC, JUN, BAD
Automatic matches of the figure's words to Mus musculus gene names (unchecked): Hif1a, ap, Apk, Myc, ras, Jun, Bad

Caption: HER2 signaling pathway. HER2 and other EGFR family members as receptor tyrosine kinases positioned on the cell membrane can responds to various ligands. Phosphorylation of the tyrosine kinase domain in the cytoplasm instigates subsequent oncogenic signaling axes, such as PI3K/AKT pathway and Ras/MAPK pathway. Human epidermal growth factor receptor 2 (HER2), Phosphoinositide 3-kinase (PI3K), Mitogen-activated protein kinase (MAPK), Mammalian target of rapamycin complex (mTORC), BCL2 associated agonist of cell death (BAD), Nuclear factor kappa-light-chain-enhancer of activated B cells (NF-κB), inhibitor of nuclear factor kappa (IκBα), B-cell lymphoma-extra-large (Bcl-xL), Mitogen-activated protein kinase (MAP2K or MEK), MEK kinase (MEKK), Stress activated protein kinases (SAPKs), cAMP-response element binding protein (CREB), Cyclooxygenase-2 (COX-2), Hypoxia-inducible factor-1 (HIF-1), Protein kinase C (PKC), Phospholipase C gamma (PLCγ), Diacyl glycerol (DAG), Inositol 1,4,5-trisphosphate (IP3), Vascular endothelial growth factor (VEGF), Epidermal growth factor receptor (EGFR)
